OVARIAN CANCER
OVARIAN CANCER. Kathleen R. Cho, et al. Annu Rev Pathol. ;4:287-313. PMC2679364, F6

Development of ovarian high-grade and low-grade serous carcinomas involves two distinct pathways. Low-grade (Type I) carcinomas arise from serous borderline tumors (SBTs), which in turn develop from serous cystadenomas. This stepwise tumor progression in the low-grade pathway contrasts with the rapid progression pathway of high-grade (Type II) carcinomas, for which precursor lesions are not well recognized. High-grade carcinomas may arise from ovarian surface inclusions, peritoneal mesothelium or the distal portion (fimbriae) of the fallopian tube. These carcinomas disseminate to pelvic and peritoneal organs early in their progression.

Possible Homo sapiens genes, matched automatically to the figure's text: BRAF, KRAS, TP53
